Target: delta 4-desaturase, sphingolipid 1
Class: enzyme
Family: Sphingolipid Δ4-desaturase
Genes: human DEGS1; mouse Degs1; rat Degs1

Ligands:
1. RBM2-1B (inhibitor, inhibition; pIC50 4.7; human; PMID 22537678)
2. SKI II (inhibitor, inhibition; pKi 6.5; human; PMID 24875537)